Possible Homo sapiens genes, matched automatically to the figure's text: FOXO4, FOXO1, IGF1, FOXO3, FOXO6, BAD, AKT2, AKT3, AKT1

Caption: We propose a model for Probin-mediated regulation of Akt signaling axis in the pancreatic β-cell. Pharmacological or molecular biological inhibition of protein farnesylation in isolated β-cells leads to inhibition of Probin function, which, in turn, regulates Akt phosphorylation and prosurvival pathways in a PI3 kinase-dependent fashion. Not shown here are the PTx-sensitive Gi/Go class of proteins, which are coupled to PGE2 receptors [see Discussion for a complete description of the model].
Paper: A farnesylated G-protein suppresses Akt phosphorylation in INS 832/13 cells and normal rat islets: Regulation by pertussis toxin and PGE2. Chandrashekara N. Kyathanahalli, et al. Biochem Pharmacol. ;81(10):1237-1247. PMC3084372, F10
Pathway figure: A farnesylated G-protein suppresses Akt phosphorylation in INS 832/13 cells and normal rat islets: Regulation by pertussis toxin and PGE2
